salvigenin biosynthesis (MetaCyc pathway; reactions matched in BKMS-react)

1. S-adenosyl-L-methionine + 5,7,4'-trihydroxyflavone = S-adenosyl-L-homocysteine + 5,4'-dihydroxy-7-methoxyflavone
   enzyme: apigenin 7-O-methyltransferase (EC 2.1.1.B74);  (EC 2.1.1); vitexin 2''-O-rhamnoside 7-O-methyltransferase (EC 2.1.1.153)
   note: natural substrates
   ids: MetaCyc RXN-14661; BRENDA BR49707
2. S-adenosyl-L-methionine + genkwanin = S-adenosyl-L-homocysteine + apigenin-7,4'-dimethyl ether
   enzyme:  (EC 2.1.1); apigenin 4'-O-methyltransferase (EC 2.1.1.75)
   note: natural substrates
   ids: MetaCyc RXN-14750; BRENDA BS456486
3. S-adenosyl-L-methionine + scutellarein-7-methyl ether = S-adenosyl-L-homocysteine + ladanein
   enzyme: apigenin 4'-O-methyltransferase (EC 2.1.1.75);  (EC 2.1.1)
   note: natural substrates
   ids: MetaCyc RXN-15529; BRENDA BS456610
4. S-adenosyl-L-methionine + ladanein = H+ + salvigenin + S-adenosyl-L-homocysteine
   enzyme:  (EC 2.1.1)
   note: natural substrates
   ids: MetaCyc RXN-14752
5. S-adenosyl-L-methionine + scutellarein 7-methyl ether = cirsimaritin + S-adenosyl-L-homocysteine + H+
   enzyme:  (EC 2.1.1)
   note: natural substrates
   ids: MetaCyc RXN-15528
6. S-adenosyl-L-methionine + cirsimaritin = salvigenin + S-adenosyl-L-homocysteine + H+
   enzyme:  (EC 2.1.1)
   note: natural substrates
   ids: MetaCyc RXN-15530
7. genkwanin + dioxygen + reduced [NADPH-hemoprotein reductase] = scutellarein 7-methyl ether + H2O + oxidized [NADPH-hemoprotein reductase]
   enzyme:  (EC 1.14.14)
   note: natural substrates, generic, protein
   ids: MetaCyc RXN-14748
8. apigenin-7,4'-dimethyl ether + dioxygen + reduced [NADPH-hemoprotein reductase] = ladanein + H2O + oxidized [NADPH-hemoprotein reductase]
   enzyme:  (EC 1.14.14)
   note: natural substrates, generic, protein
   ids: MetaCyc RXN-14751
9. (2S)-naringenin + reduced [NADPH-hemoprotein reductase] + dioxygen = apigenin + oxidized [NADPH-hemoprotein reductase] + H2O + H+
   enzyme: flavone synthase II (EC 1.14.19.76)
   note: natural substrates, generic, protein
   ids: MetaCyc RXN-7650
Gene names in square brackets are Swiss-Prot proteins with that EC number.